Type: complex
Organism: Homo sapiens

Targets:
- [this complex] destabilizes CLEC1B by polyubiquitination. PMID 19785988
- [this complex] destabilizes FLNB by polyubiquitination. PMID 19300455
- [this complex] destabilizes NANOS2 by polyubiquitination. PMID 20603330
- [this complex] destabilizes SIGLEC7 by polyubiquitination. PMID 17138568

Regulator: Elongin E3-Cul-5
Identifier: SIGNOR-C531
Members: ELOC, ELOB, CUL5, RNF7